Lipoprotein biosynthesis (diacylglyceryl transfer) in Corynebacterium efficiens (strain DSM 44549 / YS-314 / AJ 12310 / JCM 11189 / NBRC 100395)

Class: Protein modification

Member: Phosphatidylglycerol--prolipoprotein diacylglyceryl transferase, gene lgt (CE1990), UniProt Q8FP03, EC 2.5.1.145
  L-cysteinyl-[prolipoprotein] + a 1,2-diacyl-sn-glycero-3-phospho-(1'-sn-glycerol) = an S-1,2-diacyl-sn-glyceryl-L-cysteinyl-[prolipoprotein] + sn-glycerol 1-phosphate + H(+) [RHEA:56712]
  Location: Cell membrane; Multi-pass membrane protein
  Evidence for the pathway: by sequence model
